Flavin biosynthesis

Organism: multiple species (generic pathway)
Source: PANTHER Pathway P02741

The biosynthesis of Flavin Mononucleotide (FMN) and Flavin Adenine Dinucleotide (FAD). These cofactors assist electron transfer in a number of oxidation/reduction reactions and in electron transport.
Website=www.biocyc.org/Ecoli/Pathways/
Reference: Voet and Voet (textbook) Biochemistry

Steps (the source gives no order; links and order are inferred where one step's product is used by another):

1. State transition
Equation: GTP + 3 H2O => formate + PPi + 2,5-diamino-6-(ribosylamino)-4-pyrimidinone-5-phosphate
Enzyme or catalyst: GTP cyclohydrolase
Where:
  GTP cyclohydrolase: family of Aquifex aeolicus VF5 ribBA; Arabidopsis thaliana RIBA1, RIBA2, RIBA3; Bacillus subtilis subsp. subtilis str. 168 ribBA; Bacteroides thetaiotaomicron VPI-5482 ribBA; Chlamydia trachomatis D/UW-3/CX ribBA; Deinococcus radiodurans R1 = ATCC 13939 = DSM 20539 ribBA; Fusobacterium nucleatum subsp. nucleatum ATCC 25586 ribBA; Gloeobacter violaceus PCC 7421 ribA; Leptospira interrogans serovar Lai str. 56601 ribB; Neurospora crassa OR74A rib-3, rib-4; Rhodopirellula baltica SH 1 ribA; Saccharomyces cerevisiae S288C RIB1; Schizosaccharomyces pombe 972h- rib1, urg1; Streptomyces coelicolor A3(2) ribA, ribBA; Thermotoga maritima MSB8 ribBA
Leads to: step 2

2. State transition
Equation: 2,5-diamino-6-(ribosylamino)-4-pyrimidinone-5-phosphate + H2O => NH3 + 5-amino-6-(5-phosphoribosylamino) uracil
Enzyme or catalyst: Pyrimidine deaminase
Leads to: step 3

3. State transition
Equation: NADPH + 5-amino-6-(5-phosphoribosylamino) uracil => NADP + 5-amino-6-(5-phosphoribitylamino) uracil
Enzyme or catalyst: Pyrimidine reductase
Leads to: step 4

4. State transition
Equation: 5-amino-6-(5-phosphoribitylamino) uracil + H2O => PO4 + 5-amino-6-ribitylamino-2,4-pyrimidinedione
Enzyme or catalyst: Pyrimidine phosphotase
Leads to: step 6

5. State transition
Equation: ribulose-5-phosphate => formate + 3,4-dihydroxy-2-butanone-4-phosphate
Enzyme or catalyst: 3,4-Dihydroxy-2-butanone-4-phosphate synthase
Where:
  3,4-Dihydroxy-2-butanone-4-phosphate synthase: family of Methanosarcina acetivorans C2A ribB; Neurospora crassa OR74A NCU05983; Saccharomyces cerevisiae S288C RIB3; Schizosaccharomyces pombe 972h- SPBC23E6.06c
Leads to: step 6

6. State transition
Equation: 3,4-dihydroxy-2-butanone-4-phosphate + 5-amino-6-ribitylamino-2,4-pyrimidinedione => 6,7-dimethyl-8-(1-D-ribityl) lumazine + PO4
Enzyme or catalyst: Lumazine synthase
Where:
  Lumazine synthase: family of Aquifex aeolicus VF5 ribH; Arabidopsis thaliana At2g44050; Bacillus subtilis subsp. subtilis str. 168 ribH; Bacteroides thetaiotaomicron VPI-5482 ribH; Chlamydia trachomatis D/UW-3/CX ribH; Deinococcus radiodurans R1 = ATCC 13939 = DSM 20539 ribH; Escherichia coli K-12 ribE; Fusobacterium nucleatum subsp. nucleatum ATCC 25586 A0ABM6TMU7; Gloeobacter violaceus PCC 7421 ribH; Leptospira interrogans serovar Lai str. 56601 ribH; Methanosarcina acetivorans C2A ribH; Neurospora crassa OR74A NCU09371; Rhodopirellula baltica SH 1 ribH; Saccharomyces cerevisiae S288C RIB4; Schizosaccharomyces pombe 972h- rib4; Streptomyces coelicolor A3(2) ribH; Thermotoga maritima MSB8 ribH
Leads to: step 7

7. State transition
Equation: 6,7-dimethyl-8-(1-D-ribityl) lumazine => riboflavin + 5-amino-6-ribitylamino-2,4-pyrimidinedione
Enzyme or catalyst: Riboflavin synthase
Where:
  Riboflavin synthase: family of Aquifex aeolicus VF5 ribE; Arabidopsis thaliana At2g20690; Bacillus subtilis subsp. subtilis str. 168 ribE; Bacteroides thetaiotaomicron VPI-5482 BT_1317; Chlamydia trachomatis D/UW-3/CX ribE; Deinococcus radiodurans R1 = ATCC 13939 = DSM 20539 DR_0154; Gloeobacter violaceus PCC 7421 ribC; Leptospira interrogans serovar Lai str. 56601 ribC; Neurospora crassa OR74A rib-5; Rhodopirellula baltica SH 1 ribE; Saccharomyces cerevisiae S288C RIB5; Schizosaccharomyces pombe 972h- rib5; Streptomyces coelicolor A3(2) SCO1443; Thermotoga maritima MSB8 TM_1827
Leads to: step 8, step 6

8. State transition
Equation: riboflavin + ATP => FMN + ADP
Enzyme or catalyst: Riboflavin kinase
Where:
  Riboflavin kinase: family of Homo sapiens RFK; Aquifex aeolicus VF5 ribF; Arabidopsis thaliana FHY; Bacillus subtilis subsp. subtilis str. 168 ribR, ribC; Bacteroides thetaiotaomicron VPI-5482 BT_2543; Caenorhabditis elegans rfk-1; Chlamydia trachomatis D/UW-3/CX ribF; Deinococcus radiodurans R1 = ATCC 13939 = DSM 20539 DR_1008; Drosophila melanogaster Rfk; Fusobacterium nucleatum subsp. nucleatum ATCC 25586 C7Y58_06580; Gloeobacter violaceus PCC 7421 ribF; Mus musculus Rfk; Neurospora crassa OR74A fmn1; Rattus norvegicus Rfk; Rhodopirellula baltica SH 1 ribF; Saccharomyces cerevisiae S288C FMN1; Schizosaccharomyces pombe 972h- fmn1; Streptomyces coelicolor A3(2) SCO5711; Thermotoga maritima MSB8 TM_0857
Leads to: step 9

9. State transition
Equation: FMN + ATP => PPi + FAD
Enzyme or catalyst: FAD synthetase
Where:
  FAD synthetase: family of Homo sapiens RFK, FLAD1; Aquifex aeolicus VF5 ribF; Arabidopsis thaliana FHY, FADS1; Bacillus subtilis subsp. subtilis str. 168 ribC, ribR; Bacteroides thetaiotaomicron VPI-5482 BT_2543; Caenorhabditis elegans rfk-1; Chlamydia trachomatis D/UW-3/CX ribF; Deinococcus radiodurans R1 = ATCC 13939 = DSM 20539 DR_1008; Drosophila melanogaster Rfk, Flad1, Flad2; Escherichia coli K-12 ribF; Fusobacterium nucleatum subsp. nucleatum ATCC 25586 C7Y58_06580; Gloeobacter violaceus PCC 7421 ribF; Macaca mulatta FLAD1; Mus musculus Flad1, Rfk; Neurospora crassa OR74A fmn1; Pan troglodytes FLAD1; Rattus norvegicus Flad1, Rfk; Rhodopirellula baltica SH 1 ribF; Saccharomyces cerevisiae S288C FMN1, FAD1; Schizosaccharomyces pombe 972h- fmn1; Streptomyces coelicolor A3(2) SCO5711; Thermotoga maritima MSB8 TM_0857

Participating genes (2): FLAD1, RFK